Organism: Homo sapiens

Regulation collected from pathway and interaction resources:
KLF4 (Krueppel-like factor 4) activates [this gene product] [SIGNOR; PMID 21746878]
Signalling regulators without a cited paper, each activates [this gene product]: FOXO3 [KEGG]
AR (Androgen receptor) regulates transcription of [this gene product] [HTRIdb; PMID 20610535]
MYC (Myc proto-oncogene protein) induces transcription of [this gene product] [DoRothEA-A, HTRI, HTRIdb, RegNetwork, TRED, DoRothEA confidence A; PMID 12747840]
SATB2 (DNA-binding protein SATB2) represses transcription of [this gene product] [Pavlidis2021; PMID 27784965]
hsa-miR-204-5p targets the mRNA of [this gene product] [miRTarBase; PMID 20713703]
Binding partners, no direction known: BNIP3L [KEGG]; PBX1 [BioGRID, HINT, HuRI, IntAct, Lit-BM-17; PMID 11279116, 33961781, 20211142, 20553494, 32296183, 26186194]; PBX4 [HINT, HuRI; PMID 33961781]

Intercellular roles and location: intracellular

Target: MEIS2
Identifier: O14770
Protein name: Homeobox protein Meis2